Ortholog: Ras-related protein Rab-6B
KEGG ortholog K07894
Symbol: RAB6B
EC: 3.6.5.2

Functional classification:
KEGG Orthology (KO) > Brite Hierarchies > Protein families: genetic information processing > Membrane trafficking
KEGG Orthology (KO) > Brite Hierarchies > Protein families: signaling and cellular processes > Exosome
KEGG Orthology (KO) > Brite Hierarchies > Protein families: signaling and cellular processes > GTP-binding proteins
Membrane trafficking > Endosome - Golgi transport > Rab GTPases and associated proteins > Rab GTPases
Exosome > Exosomal proteins > Exosomal proteins of colorectal cancer cells
GTP-binding proteins > Small (monomeric) G-proteins > Rab Family > Rab6/41 [OT]

Genes in model organisms:
Homo sapiens (human): RAB6B
Mus musculus (house mouse): Rab6b
Rattus norvegicus (rat): Rab6b
Danio rerio (zebrafish): rab6bb, rab6ba

References:
Wanschers BF et al. A role for the Rab6B Bicaudal-D1 interaction in retrograde transport in neuronal cells. Exp Cell Res 313:3408-20 (2007) doi:10.1016/j.yexcr.2007.05.032
